A drug

Properties
  Formula: C2243H3465N597O686S16
  Exact mass: 50252.0135
  Mol weight: 50283.17

Efficacy
  Antineoplastic

The drug described above: Astuprotimut-R (USAN)
KEGG drug D09580

Comment
  Cancer immunotherapeutic

Cross-references
  CAS: 949885-73-8
  PubChem: 124490320
